Regulon: HutC regulon
Species: Shewanella baltica OS155
Database: RegPrecise 3
Biological process: Histidine utilization
Effector: cis-Urocanic acid
Regulator family: GntR/Others
Regulator locus tag: Sbal_4253
Regulog: HutC - Shewanellaceae
Regulator type: Transcription factor
Regulation mode: repressor
Size: 4 genes in 2 operons
Method: comparative genomics reconstruction; positions are relative to the first gene's start codon

Regulated operons:
Operon hutI
  Sites: TAGCTTGTATATACAAGTAA at -96 (score 6.5); ATACAAGTAAATACAAGCTA at -86 (score 4.5)
  hutI (Sbal_4254): Imidazolonepropionase (EC 3.5.2.7)
Operon hutC-hutU-hutH
  Sites: TAGCTTGTATTTACTTGTAT at -167 (score 5.6); TTACTTGTATATACAAGCTA at -157 (score 6.1)
  hutC (Sbal_4253): Histidine utilization repressor, GntR family
  hutU (Sbal_4252): Urocanate hydratase (EC 4.2.1.49)
  hutH (Sbal_4251): Histidine ammonia-lyase (EC 4.3.1.3)
